acetyl-CoA:acetylhydrazine N-acetyltransferase
KEGG reaction R08250

Equation
Acetyl-CoA + Acetylhydrazine <=> CoA + N,N'-Diacetylhydrazine

Compounds
  CoA (C00010, C21H36N7O16P3S)
  Acetyl-CoA (C00024, C23H38N7O17P3S)
  Acetylhydrazine (C07447, C2H6N2O)
  N,N'-Diacetylhydrazine (C16622, C4H8N2O2)

Substrate-product pairs
  CoA / Acetyl-CoA (RC00004)
  Acetylhydrazine / N,N'-Diacetylhydrazine (RC00962)

Pathways
  Drug metabolism - other enzymes (map00983)

Enzymes
  arylamine N-acetyltransferase (EC 2.3.1.5)

Orthologs
  arylamine N-acetyltransferase (nat, K00622): human NAT2, NAT1
